Pathway: dTTP biosynthesis
Organism: Staphylococcus aureus (strain NCTC 8325 / PS 47)

Class: Pyrimidine metabolism

Member: Thymidylate synthase, gene thyA (SAOUHSC_01435), UniProt Q2FYK5, EC 2.1.1.45
  dUMP + (6R)-5,10-methylene-5,6,7,8-tetrahydrofolate = 7,8-dihydrofolate + dTMP [RHEA:12104]
  Location: Cytoplasm
  Evidence for the pathway: by sequence model
